Pathway figure: Proposed model of crosstalk between SA, ABA, and the sugar metabolism in two distinct phases of drought intensity
Paper: Drought Intensity-Responsive Salicylic Acid and Abscisic Acid Crosstalk with the Sugar Signaling and Metabolic Pathway in Brassica napus. Sang-Hyun Park, et al. Plants (Basel). 2021 Mar;10(3):610. PMC8004980, F8
Candidate Homo sapiens genes, from OCR of the figure and alias matching: NPR1

Caption: Proposed model of crosstalk between SA, ABA, and the sugar metabolism in two distinct phases of drought intensity. Green and red arrows represent the SA- and ABA-dependent pathways, respectively, in response to drought.
